Reactions and enzymes of one metabolic pathway
- fructose-bisphosphatase (EC 3.1.3.11) [Homo sapiens FBP1, FBP2; Mus musculus Fbp1, Fbp2; Saccharomyces cerevisiae S288C FBP1; Escherichia coli K-12 fbp, yggF, glpX; Arabidopsis thaliana CFBP1, CYFBP; Bacillus subtilis subsp. subtilis str. 168 fbp, glpX]; N-acylneuraminate-9-phosphatase (EC 3.1.3.29) [Homo sapiens NANP; Mus musculus Nanp]; sedoheptulose-bisphosphatase (EC 3.1.3.37) [Saccharomyces cerevisiae S288C SHB17; Arabidopsis thaliana At3g55800]; 3'(2'),5'-bisphosphate nucleotidase (EC 3.1.3.7) [Homo sapiens BPNT1, BPNT2; Mus musculus Bpnt1, Bpnt2; Saccharomyces cerevisiae S288C MET22; Escherichia coli K-12 cysQ; Arabidopsis thaliana SAL1, SAL2, SAL3, SAL4, AHL, At4g05090; Bacillus subtilis subsp. subtilis str. 168 nrnA]: D-fructose 1,6-bisphosphate + H2O = D-fructose 6-phosphate + phosphate
   note: natural substrates
   ids: KEGG R00762,R04780; MetaCyc F16BDEPHOS-RXN; SABIO-RK 10378,1117; BRENDA BR19198
- fructose-bisphosphate aldolase (EC 4.1.2.13) [Homo sapiens ALDOA, ALDOB, ALDOC; Mus musculus Aldoa, Aldob, Aldoc; Saccharomyces cerevisiae S288C FBA1; Escherichia coli K-12 fbaB, fbaA; Arabidopsis thaliana FBA4, FBA5, FBA6, FBA7, FBA8, FBA1, FBA2, FBA3; Bacillus subtilis subsp. subtilis str. 168 fbaA]; tagatose-bisphosphate aldolase (EC 4.1.2.40) [Escherichia coli K-12 gatY, kbaY]: D-fructose 1,6-bisphosphate = glycerone phosphate + D-glyceraldehyde 3-phosphate
   note: natural substrates
   ids: KEGG R01068,R01070; MetaCyc F16ALDOLASE-RXN; SABIO-RK 1338,3; BRENDA BR344,BS398846
- transketolase (EC 2.2.1.1) [Homo sapiens TKTL1, TKTL2, TKT; Mus musculus Tktl1, Tktl2, Tkt; Saccharomyces cerevisiae S288C TKL1, TKL2; Escherichia coli K-12 tktA, tktB; Arabidopsis thaliana TKL-1, TKL-2; Bacillus subtilis subsp. subtilis str. 168 tkt]; formaldehyde transketolase (EC 2.2.1.3): sedoheptulose 7-phosphate + D-glyceraldehyde 3-phosphate = D-ribose 5-phosphate + D-xylulose 5-phosphate
   note: TPP-dependent enzyme (see R06863+R06861); natural substrates
   ids: KEGG R01641; MetaCyc 1TRANSKETO-RXN; BRENDA BR43957,BS320211
- transketolase (EC 2.2.1.1) [Homo sapiens TKTL1, TKTL2, TKT; Mus musculus Tktl1, Tktl2, Tkt; Saccharomyces cerevisiae S288C TKL1, TKL2; Escherichia coli K-12 tktA, tktB; Arabidopsis thaliana TKL-1, TKL-2; Bacillus subtilis subsp. subtilis str. 168 tkt]; transaldolase (EC 2.2.1.2) [Homo sapiens TALDO1; Mus musculus Taldo1; Saccharomyces cerevisiae S288C TAL1, NQM1; Escherichia coli K-12 talA, talB; Bacillus subtilis subsp. subtilis str. 168 tal]: sedoheptulose 7-phosphate + D-glyceraldehyde 3-phosphate = D-erythrose 4-phosphate + D-fructose 6-phosphate
   note: natural substrates
   ids: KEGG R01827,R08575; MetaCyc TRANSALDOL-RXN; SABIO-RK 8744; BRENDA BR43958,BS409136
- transketolase (EC 2.2.1.1) [Homo sapiens TKTL1, TKTL2, TKT; Mus musculus Tktl1, Tktl2, Tkt; Saccharomyces cerevisiae S288C TKL1, TKL2; Escherichia coli K-12 tktA, tktB; Arabidopsis thaliana TKL-1, TKL-2; Bacillus subtilis subsp. subtilis str. 168 tkt]; formaldehyde transketolase (EC 2.2.1.3): D-xylulose 5-phosphate + formaldehyde = D-glyceraldehyde 3-phosphate + glycerone
   note: TPP-dependent enzyme (see R06861+R06862); natural substrates
   ids: KEGG R01440; MetaCyc FORMALDEHYDE-TRANSKETOLASE-RXN; SABIO-RK 1622; BRENDA BR43959,BS320208
- phosphoglycerate kinase (GTP) (EC 2.7.2.10); phosphoglycerate kinase (EC 2.7.2.3) [Homo sapiens PGK1, PGK2; Mus musculus Pgk1, Pgk2; Saccharomyces cerevisiae S288C PGK1; Escherichia coli K-12 pgk; Arabidopsis thaliana PGK1, At1g56190, PGK3; Bacillus subtilis subsp. subtilis str. 168 pgk]: ATP + 3-phospho-D-glycerate = ADP + 3-phospho-D-glyceroyl phosphate
   note: natural substrates
   ids: KEGG R01512; MetaCyc PHOSGLYPHOS-RXN; SABIO-RK 6,7644; BRENDA BR47826,BS422744
- glyceraldehyde-3-phosphate dehydrogenase (phosphorylating) (EC 1.2.1.12) [Homo sapiens GAPDHS, GAPDH; Mus musculus Gapdhs, Gapdh; Saccharomyces cerevisiae S288C TDH1, TDH2, TDH3; Escherichia coli K-12 gapA; Arabidopsis thaliana GAPC1, GAPC2, GAPCP1, GAPCP2; Bacillus subtilis subsp. subtilis str. 168 gapA]; glyceraldehyde-3-phosphate dehydrogenase (NADP+) (phosphorylating) (EC 1.2.1.13) [Arabidopsis thaliana GAPA1, GAPA2, GAPB]; glyceraldehyde-3-phosphate dehydrogenase (NAD(P)+) (phosphorylating) (EC 1.2.1.59) [Bacillus subtilis subsp. subtilis str. 168 gapB]; glyceraldehyde-3-phosphate dehydrogenase (NADP+) (EC 1.2.1.9) [Arabidopsis thaliana ALDH11A3]: D-glyceraldehyde 3-phosphate + phosphate + NAD+ = 3-phospho-D-glyceroyl phosphate + NADH + H+
   note: NADP+ (ec 1.2.1.59, see R01063); natural substrates
   ids: KEGG R01061; MetaCyc GAPDHSYNEC-RXN_WOP,GAPOXNPHOSPHN-RXN; SABIO-RK 5,7844; BRENDA BR1125_WOP,BS424785
- triose-phosphate isomerase (EC 5.3.1.1) [Homo sapiens TPI1; Mus musculus Tpi1; Saccharomyces cerevisiae S288C TPI1; Escherichia coli K-12 tpiA; Arabidopsis thaliana TIM, CTIMC; Bacillus subtilis subsp. subtilis str. 168 tpiA]: D-Glyceraldehyde 3-phosphate = glycerone phosphate
   note: natural substrates
   ids: KEGG R01015; MetaCyc TRIOSEPISOMERIZATION-RXN; SABIO-RK 4; BRENDA BR219
- ribose-5-phosphate isomerase (EC 5.3.1.6) [Homo sapiens RPIA; Mus musculus Rpia; Saccharomyces cerevisiae S288C RKI1; Escherichia coli K-12 rpiA, rpiB; Arabidopsis thaliana RPI1, RPI2, RPI3, RPI4]: D-Ribose 5-phosphate = D-ribulose 5-phosphate
   note: natural substrates
   ids: KEGG R01056; MetaCyc RIB5PISOM-RXN; BRENDA BR237
- transketolase (EC 2.2.1.1) [Homo sapiens TKTL1, TKTL2, TKT; Mus musculus Tktl1, Tktl2, Tkt; Saccharomyces cerevisiae S288C TKL1, TKL2; Escherichia coli K-12 tktA, tktB; Arabidopsis thaliana TKL-1, TKL-2; Bacillus subtilis subsp. subtilis str. 168 tkt]; formaldehyde transketolase (EC 2.2.1.3): D-xylulose 5-phosphate + D-erythrose 4-phosphate = D-fructose 6-phosphate + D-glyceraldehyde 3-phosphate
   note: natural substrates
   ids: KEGG R01067,R01830; MetaCyc 2TRANSKETO-RXN; SABIO-RK 1337; BRENDA BS320170,BS320221,BS434641
- triokinase (EC 2.7.1.28) [Homo sapiens TKFC; Mus musculus Tkfc; Saccharomyces cerevisiae S288C DAK1, DAK2]; glycerone kinase (EC 2.7.1.29) [Homo sapiens TKFC; Mus musculus Tkfc; Saccharomyces cerevisiae S288C DAK1, DAK2]; glycerol kinase (EC 2.7.1.30) [Homo sapiens GK2, GK3, GK5, GK; Mus musculus Gk2, Gk5, Gk; Saccharomyces cerevisiae S288C GUT1; Escherichia coli K-12 glpK; Arabidopsis thaliana GLPK; Bacillus subtilis subsp. subtilis str. 168 glpK]: ATP + glycerone = ADP + glycerone phosphate
   note: natural substrates
   ids: KEGG R01011; MetaCyc GLYCERONE-KINASE-RXN; SABIO-RK 1303; BRENDA BR47768
- ribulose-phosphate 3-epimerase (EC 5.1.3.1) [Homo sapiens RPEL1, RPE; Mus musculus Rpe; Saccharomyces cerevisiae S288C RPE1; Escherichia coli K-12 rpe; Arabidopsis thaliana RPE; Bacillus subtilis subsp. subtilis str. 168 rpe]; D-erythrulose 4-phosphate isomerase (EC 5.3.1.34): D-ribulose 5-phosphate = D-xylulose 5-phosphate
   note: natural substrates
   ids: KEGG R01529; MetaCyc RIBULP3EPIM-RXN; SABIO-RK 62; BRENDA BR184
Gene names in square brackets are Swiss-Prot proteins with that EC number.

Pathway: formaldehyde assimilation III (dihydroxyacetone cycle) (MetaCyc pathway; reactions matched in BKMS-react)